Organism: Kluyveromyces lactis (strain ATCC 8585 / CBS 2359 / DSM 70799 / NBRC 1267 / NRRL Y-1140 / WM37) (Yeast) (Candida sphaerica)

Member: NEDD8-conjugating enzyme UBC12, gene UBC12 (KLLA0C17248g), UniProt Q6CSW8, EC 2.3.2.34
  [E1 NEDD8-activating enzyme]-S-[NEDD8 protein]-yl-L-cysteine + [E2 NEDD8-conjugating enzyme]-L-cysteine = [E1 NEDD8-activating enzyme]-L-cysteine + [E2 NEDD8-conjugating enzyme]-S-[NEDD8-protein]-yl-L-cysteine.

Pathway: protein neddylation (protein modification) in Kluyveromyces lactis (strain ATCC 8585 / CBS 2359 / DSM 70799 / NBRC 1267 / NRRL Y-1140 / WM37) (Yeast) (Candida sphaerica).
